Regulon: NsrR regulon
Organism: Granulibacter bethesdensis CGDNIH1
Source: RegPrecise 3
Regulator type: Transcription factor
Regulation mode: repressor
Size: 2 genes in 2 operons
Method: comparative genomics reconstruction; positions are relative to the first gene's start codon
Biological process: Nitrosative stress response
Effector: Nitric oxide
Regulator family: Rrf2
Regulator locus tag: GbCGDNIH1_1673
Regulog: NsrR - Rhodospirillales

Regulated operons:
Operon hmp
  Site: GATGCATTTTATATACCTT at -62 (score 5.2)
  hmp (GbCGDNIH1_1674): Flavohemoprotein (Hemoglobin-like protein) (Flavohemoglobin) (Nitric oxide dioxygenase) (EC 1.14.12.17)
Operon nsrR
  Site: AAGGTATATAAAATGCATC at -90 (score 5.2)
  nsrR (GbCGDNIH1_1673): Nitrite-sensitive transcriptional repressor NsrR
